Possible Homo sapiens genes, matched automatically to the figure's text: XBP1, SIRT6, RELA

Caption: SIRT6 attenuates endoplasmic reticulum (ER) stress and inflammation. SIRT6 limits ER stress by suppressing the IRE1–XBP1 signaling pathway through XBP1 deacetylation, thereby reducing the expression of ER chaperones (GRP78, ERdj4, Calnexin) and lipogenic signaling. Concurrently, SIRT6 represses inflammatory responses via NF-κB (RELA) deacetylation, leading to decreased expression of pro-inflammatory cytokines (TNF-α, IL-1β, and IL-6). Created in BioRender. Hwang, S. (2026). BioRender.com/pt90osz (accessed on 7 March 2026)
Paper: Role of Sirtuin 6 in the Pathogenesis of Metabolic Dysfunction-Associated Steatotic Liver Disease. Yeonsoo Kim, et al. Curr Issues Mol Biol. 2026 May;48(5). PMC13204602, F5
Pathway figure: SIRT6 attenuates endoplasmic reticulum (ER) stress and inflammation
